Organism: Natranaerobius thermophilus (strain ATCC BAA-1301 / DSM 18059 / JW/NM-WN-LF)

Member: Glycogen synthase, gene glgA (Nther_0559), UniProt B2A6E4, EC 2.4.1.21
  [(1->4)-alpha-D-glucosyl](n) + ADP-alpha-D-glucose = [(1->4)-alpha-D-glucosyl](n+1) + ADP + H(+) [RHEA:18189]
  Function: Synthesizes alpha-1,4-glucan chains using ADP-glucose.
  Evidence for the pathway: by sequence model

Pathway: glycogen biosynthesis (glycan biosynthesis) in Natranaerobius thermophilus (strain ATCC BAA-1301 / DSM 18059 / JW/NM-WN-LF).
